Pathway: chorismate biosynthesis
Organism: Burkholderia multivorans (strain ATCC 17616 / 249)

Class: Metabolic intermediate biosynthesis

Sub-pathway: chorismate from D-erythrose 4-phosphate and phosphoenolpyruvate
Step 2 of 7: 3-dehydroquinate synthase, gene aroB (Bmul_0296), UniProt A9ADP0, EC 4.2.3.4
  7-phospho-2-dehydro-3-deoxy-D-arabino-heptonate = 3-dehydroquinate + phosphate [RHEA:21968]
  Cofactors: Co(2+), Zn(2+), NAD(+)
  Location: Cytoplasm
  Function: Catalyzes the conversion of 3-deoxy-D-arabino-heptulosonate 7-phosphate (DAHP) to dehydroquinate (DHQ).
  Evidence for the pathway: by sequence model
Step 6 of 7: 3-phosphoshikimate 1-carboxyvinyltransferase, gene aroA (Bmul_2259), UniProt A9ADV6, EC 2.5.1.19
  3-phosphoshikimate + phosphoenolpyruvate => 5-O-(1-carboxyvinyl)-3-phosphoshikimate + phosphate [RHEA:21256]
  Location: Cytoplasm
  Function: Catalyzes the transfer of the enolpyruvyl moiety of phosphoenolpyruvate (PEP) to the 5-hydroxyl of shikimate-3-phosphate (S3P) to produce enolpyruvyl shikimate-3-phosphate and inorganic phosphate.
  Evidence for the pathway: by sequence model
Step 7 of 7: Chorismate synthase, gene aroC (Bmul_1789), UniProt A9ABG9, EC 4.2.3.5
  5-O-(1-carboxyvinyl)-3-phosphoshikimate = chorismate + phosphate [RHEA:21020]
  Cofactors: FMNH2
  Function: Catalyzes the anti-1,4-elimination of the C-3 phosphate and the C-6 proR hydrogen from 5-enolpyruvylshikimate-3-phosphate (EPSP) to yield chorismate, which is the branch point compound that serves as the starting substrate for the three terminal pathways of aromatic amino acid biosynthesis. This reaction introduces a second double bond into the aromatic ring system.
  Evidence for the pathway: by sequence model
